Pathway figure: Immunological synapse or the interface between an antigen presenting cell and a T-cell
Paper: TYPE 1 DIABETES AND AUTOIMMUNE THYROIDITIS: THE GENETIC CONNECTION. Yaron Tomer, et al. Thyroid. ;19(2):99-102. PMC2729687, Figure 2
Text mining of the figure suggests these Homo sapiens genes: PTPN22, APC, CD28, CTLA4, FOXP3

Caption: The immunological synapse or the interface between an antigen presenting cell and a T-cell. The four confirmed APS3v susceptibility genes participate in the immunological synapse. These include the HLA-DR genes which present the autoantigens to T-cells, the CTLA-4 gene, an important co-stimulatory molecule which suppresses T-cell activation, the PTPN22 gene which negatively regulates the T-cell receptor signaling pathway, and the FOXP3 gene which is the key regulator of the differentiation of regulatory T cells.
